Reaction: pseudouridine (MNXM1094063) + phosphate (MNXM9) = psi-UMP (MNXM2276) + H2O (WATER)
Mass and charge balanced.
Compounds:
- pseudouridine (MNXM1094063; chebi:17802), C9H12N2O6, charge 0, SMILES O=C1NC=C([C@@H]2O[C@H](CO)[C@@H](O)[C@H]2O)C(=O)N1
- phosphate (MNXM9; chebi:43474), HO4P, charge -2, SMILES [H]OP(=O)([O-])[O-]
- psi-UMP (MNXM2276; chebi:58380), C9H11N2O9P, charge -2, SMILES O=C1NC=C([C@@H]2O[C@H](COP(=O)([O-])[O-])[C@@H](O)[C@H]2O)C(=O)N1
- H2O (WATER; mnx:WATER), H2O, charge 0, SMILES [H]O[H]

The same reaction in each source database:
- KEGG: Pseudouridine 5'-phosphate + H2O <=> Pseudouridine + Orthophosphate
- MetaCyc: pseudouridine 5'-phosphate + H2O => pseudouridine + phosphate
- Rhea: psi-UMP + H2O = pseudouridine + phosphate
- ModelSEED: H2O + Pseudouridine 5'-phosphate = Phosphate + Pseudouridine

Names: pseudouridine-5'-phosphate phosphohydrolase; pseudouridine 5'-phosphatase
EC numbers: 3.1.3.96 (pseudouridine 5'-phosphatase)
Source identifiers: KEGG R11180, MetaCyc RXN-15703, Rhea 10944, ModelSEED rxn41788
MetaNetX MNXR114478
